N-acylneuraminate cytidylyltransferase
KEGG ortholog K00983
Symbol: neuA, nnaC
EC: 2.7.7.43

[Reactions catalysed]
  CTP + N-Acetylneuraminate <=> Diphosphate + CMP-N-acetylneuraminate (R01117)
  CTP + N-Glycoloyl-neuraminate <=> Diphosphate + CMP-N-glycoloylneuraminate (R04215)

[Pathways]
  O-Antigen nucleotide sugar biosynthesis (map00541)
  Metabolic pathways (map01100)
  Biosynthesis of nucleotide sugars (map01250)

[Modules]
  CMP-Neu5Ac biosynthesis, bacteria, UDP-GlcNAc => CMP-Neu5Ac (M00922)

[Functional classification]
  Enzymes > 2. Transferases > 2.7  Transferring phosphorus-containing groups > 2.7.7  Nucleotidyltransferases > 2.7.7.43  N-acylneuraminate cytidylyltransferase

[Genes in model organisms]
  Homo sapiens (human): CMAS

[Cross-references]
  COG: COG1083
  GO: 0008781

[References]
  Zapata G et al. Sequence of the cloned Escherichia coli K1 CMP-N-acetylneuraminic acid synthetase gene. J Biol Chem 264:14769-74 (1989) PMID:2549035
  Lewis AL et al. Discovery and characterization of de novo sialic acid biosynthesis in the phylum Fusobacterium. Glycobiology 26:1107-1119 (2016) doi:10.1093/glycob/cww068
  Feng L et al. Structural and genetic characterization of enterohemorrhagic Escherichia coli O145 O antigen and development of an O145 serogroup-specific PCR assay. J Bacteriol 187:758-64 (2005) doi:10.1128/JB.187.2.758-764.2005
